Pathway figure: Seq2Hybrid predicts Lydiamycin BGC
Paper: Interpretable adenylation domain specificity prediction using protein language models. Abhinav K. Adduri, et al. bioRxiv. 2025 Jan 18;NA(NA). PMC11761653, F15

Caption: The predicted biosynthetic pathway for Lydiamycin. LydE contains PKS-specific domains and is likely responsible for the attachment of the fatty acid tail at the N-terminus. LydD is a cytochrome p450 enzyme that is likely responsible for the oxidation of piperazic acid (Piz) to 2,3,4,5-tetrahydropyridazine-3-carboxylic acid
